A biochemical reaction

## Equation
N-Acetylneuraminate 9-phosphate + Orthophosphate <=> N-Acetyl-D-mannosamine 6-phosphate + Phosphoenolpyruvate + H2O

## Compounds
H2O (C00001, H2O)
Orthophosphate (C00009, H3PO4)
Phosphoenolpyruvate (C00074, C3H5O6P)
N-Acetyl-D-mannosamine 6-phosphate (C04257, C8H16NO9P)
N-Acetylneuraminate 9-phosphate (C06241, C11H20NO12P)

## Substrate-product pairs
N-Acetyl-D-mannosamine 6-phosphate / N-Acetylneuraminate 9-phosphate (RC00159)

## Pathways
Biosynthesis of various nucleotide sugars (map00541)
Metabolic pathways (map01100)
Biosynthesis of nucleotide sugars (map01250)

## Modules
CMP-Neu5Ac/Neu5Gc biosynthesis, animals, UDP-GlcNAc => CMP-Neu5Ac => CMP-Neu5Gc (M00955)

The reaction described above: phosphoenolpyruvate:N-acetyl-D-mannosamine-6-phosphate C-(1-carboxyvinyl)transferase (phosphate-hydrolysing, 2-carboxy-2-oxoethyl-forming)
KEGG reaction R04435
Also called: N-acetylneuraminate 9-phosphate pyruvate-lyase (pyruvate-phosphorylating)

## Enzymes
4.1.3.20 Transferred to (EC 2.5.1.56)
4.1.3.21 Transferred to (EC 2.5.1.57)

## Orthologs
N-acetylneuraminate synthase (neuB, nnaB, K01654)
sialic acid synthase (NANS, SAS, K05304): human NANS

## Comment
multi-step reaction
